Curated chemical-gene interactions, Comparative Toxicogenomics Database
Organism: Gallus gallus

Effects on cell and tissue processes:
- the compound results in decreased lactate transmembrane transport, in Granulocytes (PMID 35508807)
- the compound inhibits the reaction [cyclopiazonic acid results in increased neutrophic extracellular trap formation], in Granulocytes (PMID 35508807)

Compound: AZD3965 (MeSH C000592351)
